Organism: Homo sapiens

Regulation collected from pathway and interaction resources:
NRP1 (Neuropilin-1) acts on [this complex] [ICELLNET; PMID 28675177, 30135577]
WNT2 (Protein Wnt-2) acts on [this complex] [CellChatDB, CellPhoneDB, ICELLNET; PMID 24032637, 35303793]
WNT2B (Protein Wnt-2b) acts on [this complex] [CellChatDB, CellPhoneDB, ICELLNET; PMID 24032637, 35303793]
WNT7B (Protein Wnt-7b) acts on [this complex] [CellChatDB, CellPhoneDB, ICELLNET; PMID 24032637, 35303793]
WNT1 (Proto-oncogene Wnt-1) acts on [this complex] [CellChatDB, CellPhoneDB, ICELLNET; PMID 28733458]
WNT3 (Proto-oncogene Wnt-3) acts on [this complex] [CellChatDB, CellPhoneDB, ICELLNET; PMID 28733458]
WNT3A (Protein Wnt-3a) acts on [this complex] [CellChatDB, CellPhoneDB, ICELLNET; PMID 28733458]
WNT5A (Protein Wnt-5a) acts on [this complex] [CellPhoneDB, ICELLNET; PMID 16602827]
WNT5B (Protein Wnt-5b) acts on [this complex] [CellPhoneDB, ICELLNET; PMID 34017835]
WNT9A (Protein Wnt-9a) acts on [this complex] [CellChatDB, CellPhoneDB, ICELLNET; PMID 28733458]
WNT9B (Protein Wnt-9b) acts on [this complex] [CellChatDB, CellPhoneDB, ICELLNET; PMID 28733458]
Signalling regulators without a cited paper, each inhibits [this complex]: APCDD1, RNF43, ZNRF3 [CellChatDB-cofactors]
Signalling regulators without a cited paper, each activates [this complex]: BAMBI [CellChatDB-cofactors]
Signalling regulators without a cited paper, each acts on [this complex]: WNT10A, WNT10B [CellChatDB]; WNT16, WNT4, WNT6, WNT7A, WNT8A, WNT8B [CellChatDB, CellPhoneDB]

Intercellular roles and location: adhesion, cell surface, cell surface ligand, ecm, extracellular, intracellular, matrix adhesion, plasma membrane, plasma membrane transmembrane, receptor, transmembrane

Target: FZD4+LRP5
Identifier: complex of O75197_Q9ULV1